A KEGG ortholog group

Pathways
  Oxidative phosphorylation (map00190)
  Metabolic pathways (map01100)
  Thermogenesis (map04714)
  Retrograde endocannabinoid signaling (map04723)
  Non-alcoholic fatty liver disease (map04932)
  Alzheimer disease (map05010)
  Parkinson disease (map05012)
  Amyotrophic lateral sclerosis (map05014)
  Huntington disease (map05016)
  Prion disease (map05020)
  Pathways of neurodegeneration - multiple diseases (map05022)
  Chemical carcinogenesis - reactive oxygen species (map05208)
  Diabetic cardiomyopathy (map05415)

Modules
  NADH dehydrogenase (ubiquinone) 1 beta subcomplex (M00147)

Name of this ortholog: NADH dehydrogenase (ubiquinone) 1 subunit C1
KEGG ortholog K03967
Symbol: NDUFC1

Genes in model organisms
  Homo sapiens (human): NDUFC1
  Mus musculus (house mouse): Ndufc1
  Rattus norvegicus (rat): Ndufc1
  Danio rerio (zebrafish): ndufc1

Cross-references
  TC: 3.D.1.6

References
  Ton C et al. Identification and primary structure of five human NADH-ubiquinone oxidoreductase subunits. Biochem Biophys Res Commun 241:589-94 (1997) PMID:9425316
